Organism: Homo sapiens
Type: enzyme
EC: 2.8.2.20
Location: Golgi apparatus membrane; Single-pass type II membrane protein
General function: Involved in sulfotransferase activity
Specific function: Catalyzes the O-sulfation of tyrosine residues within acidic motifs of polypeptides.
Domains: Sulfotransfer_1 (PF00685)

## Reactions
Phosphoadenosine phosphosulfate + protein tyrosine = Adenosine 3',5'-diphosphate + protein tyrosine-O-sulfate (experimental data)

## Associated metabolites
Adenosine 3',5'-diphosphate; Phosphoadenosine phosphosulfate

## Gene Ontology
Biological process: peptidyl-tyrosine sulfation
Cellular component: Golgi membrane; membrane; endoplasmic reticulum; integral to membrane
Function: catalytic activity; transferase activity; transferase activity, transferring sulfur-containing groups; sulfotransferase activity
Molecular function: protein-tyrosine sulfotransferase activity

## References
PMID 15489334, PMID 10591208, PMID 11230166, PMID 15461802, PMID 16303743, PMID 9736702, PMID 9733778

Protein: Protein-tyrosine sulfotransferase 2 (gene TPST2, UniProt O60704, HMDBP00354, locus 22q12.1); also called TPST-2, Tyrosylprotein sulfotransferase 2